MIR183: innate immunity interactions
Curated in InnateDB. Organism: Homo sapiens.

EGR1 interacts with MIR183 (physical association; MIR183 rna). chromatin immunoprecipitation assay, lymphocyte, chronic myeloid leukemia cell line, PMID 20811575
EGR1 interacts with MIR183 (transcriptional regulation; MIR183 rna). enzymatic study, epithelial cell, embryonic kidney cell line, PMID 21189327